Bioinformatic pathway analysis of proteins with altered phosphorylation site occupancy in PPP2R5D E420K-variant cells.A, proteins associated with enriched KEGG pathways identified in F
A disorder-related variant (E420K) of a PP2A-regulatory subunit (PPP2R5D) causes constitutively active AKT-mTOR signaling and uncoordinated cell growth. Cinta M. Papke, et al. J Biol Chem. 2021;296:100313. PMC7952134, F4

Bioinformatic pathway analysis of proteins with altered phosphorylation site occupancy in PPP2R5D E420K-variant cells.A, proteins associated with enriched KEGG pathways identified in F. Node size correlates with the number of pathways the protein is associated with. Node color indicates the type of phosphorylation site regulation. Edges indicate pathway association. B, detailed diagram of enriched KEGG pathways. Proteins with p-site(s) increased are shown in blue, proteins with p-site(s) decreased are green, and proteins with p-sites both increase and decrease are yellow.

Automatic matches of the figure's words to Homo sapiens gene names (unchecked): PTEN, TSC2, CDK7, MCM4, WEE1, PRKDC, CBLB, AKT2, SSH1, SHC1, SKP2, EP300, LPAR1, CLIP1, ABI2, MTOR, CDK1, ATR, APC, IRS2, RRAS, APC2, ROCK2, CCNB2, MCM2, WASF2, CRK, BRAP, MYLK, MYH1, SI, UVRAG, NCK2, ZEB2, RBM22, AMOT, DLG3, TPR, RNPS1, ARAP1, SCRIB, NUP93, PML, RUFY1, VASP, MPDZ, DHX16, JUN, SNX2, RBMX, WIPF1, PRPS1, ASAP2, NCBP2, SRSF1, DEPTOR, CHUK, RHOA
